Regulated entity: CTDP1
Type: protein
Organism: Homo sapiens
Identifier: Q9Y5B0
Protein name: RNA polymerase II subunit A C-terminal domain phosphatase

Curated causal relations that act on it:
CSNK2A1 (Casein kinase II subunit alpha) down-regulates the activity of CTDP1 by phosphorylation at Ser740 (TKAQRENsPAAFPDR), Ser575 (AGESLDQsMEEEEEE).
  Evidence (PMID 12591939; Homo sapiens, HeLa cell): We found that only phosphorylated FCP1 can physically interact with TFIIF. We set out to purify an FCP1 kinase from HeLa cells and identified casein kinase 2, which, surprisingly, displayed a negative effect on FCP1-associated activities.  Phosphorylation of FCP1 by CK2 Inhibits the Transcription Elongation Activity of FCP1.   Two in vivo phosphorylation sites within the C terminus of FCP1 at Ser-575 and Ser-740 were identified

CSNK2A2 (Casein kinase II subunit alpha') down-regulates the activity of CTDP1 by phosphorylation at Ser740 (TKAQRENsPAAFPDR), Ser575 (AGESLDQsMEEEEEE).
  Evidence (PMID 12591939; Homo sapiens, HeLa cell): We found that only phosphorylated FCP1 can physically interact with TFIIF. We set out to purify an FCP1 kinase from HeLa cells and identified casein kinase 2, which, surprisingly, displayed a negative effect on FCP1-associated activities.  Phosphorylation of FCP1 by CK2 Inhibits the Transcription Elongation Activity of FCP1.   Two in vivo phosphorylation sites within the C terminus of FCP1 at Ser-575 and Ser-740 were identified

CSNK2B (Casein kinase II subunit beta) down-regulates the activity of CTDP1 by phosphorylation at Ser575 (AGESLDQsMEEEEEE), Ser740 (TKAQRENsPAAFPDR).
  Evidence (PMID 12591939; Homo sapiens, HeLa cell): We found that only phosphorylated FCP1 can physically interact with TFIIF. We set out to purify an FCP1 kinase from HeLa cells and identified casein kinase 2, which, surprisingly, displayed a negative effect on FCP1-associated activities.  Phosphorylation of FCP1 by CK2 Inhibits the Transcription Elongation Activity of FCP1.   Two in vivo phosphorylation sites within the C terminus of FCP1 at Ser-575 and Ser-740 were identified